# Targets of GAL4

Organism: Saccharomyces cerevisiae S288C
Source: Saccharomyces Genome Database

Activated targets (2):
- GAL10 (YBR019C), bifunctional UDP-glucose 4-epimerase/aldose 1-epimerase
- GAL1 (YBR020W), galactokinase

Targets with no stated sign (1):
- PGM2 (YMR105C), phosphoglucomutase PGM2: Northern assay, cellular response to D-galactose

Regulator gene: YPL248C, galactose-responsive transcription factor GAL4
